Activated PAR [plasma membrane]
Signalling relations curated in SPIKE. Organism: Homo sapiens.
Activated PAR [plasma membrane]

Family with members: F2RL3, F2R, F2RL2